Transcription factor: AFF4 (ALF transcription elongation factor 4)
Species: Homo sapiens
Database: OmniPath curated transcription factor targets

Targets, with the resources that list them (1):
- CDKN2A (cyclin dependent kinase inhibitor 2A): HTRIdb; PMID 19340300
